Pathway figure: mTOR Signaling Components in Tumor Mechanobiology
Paper: mTOR Signaling Components in Tumor Mechanobiology. Antonios N. Gargalionis, et al. Int J Mol Sci. 2022 Feb;23(3):1825. PMC8837098, F1
Text mining of the figure suggests these Homo sapiens genes: PTEN, TSC1, RHEB, TSC2

Caption: mTOR signaling pathway. mTORC1 and mTORC2 complexes with their respective upstream regulators and downstream components. Nutrient availability and growth factors induce mTOR pathway activation to suppress autophagy, mediate biosynthesis of proteins, lipids, and nucleotides, regulate cytoskeleton, cell survival, and proliferation. mTORC1, mechanistic target of rapamycin complex 1; mTORC2, mechanistic target of rapamycin complex 2; PI3K, phosphoinositide 3-kinase; PTEN, phosphatase and tensin homolog; S6K1, ribosomal protein S6 kinase beta-1; TSC, tuberous sclerosis complex; 4E-BP1, eukaryotic initiation factor 4E-binding protein 1.
